arecaidine esters
Homo sapiens, Comparative Toxicogenomics Database, MeSH C015000

Arecaidine esters results in increased expression of mRNA:
- GCLC, GCLM, NQO1 (PMID 22851183)
